Organism: Homo sapiens
Category: Metabolite Pathway / Drug Action

Proteins:
Inositol 1,4,5-trisphosphate receptor type 3 (ITPR3, Q14573); Myosin light chain kinase, smooth muscle (MYLK, Q15746); Mitogen-activated protein kinase 1 (MAPK1, P28482); Mitogen-activated protein kinase 3 (MAPK3, P27361); Cytosolic phospholipase A2 (PLA2G4A, P47712); Transforming protein RhoA (RHOA, P61586); Rho-associated protein kinase 1 (ROCK1, Q13464); Voltage-dependent P/Q-type calcium channel subunit alpha-1A (CACNA1A, O00555); Voltage-dependent L-type calcium channel subunit beta-1 (CACNB1, Q02641); Voltage-dependent calcium channel subunit alpha-2/delta-2 (CACNA2D2, Q9NY47); D(1A) dopamine receptor (DRD1, P21728); Myosin light chain 3 (MYL3, P08590); Calmodulin-1 (CALM1, P0DP23); Actin, cytoplasmic 1 (ACTB, P60709)

Compounds and other labels in the diagram:
Activation; Calcium; diacylglycerol; Inositol 1,4,5-trisphosphate; Magnesium; Manganese; Methylergonovine; Phosphatidylinositol 4,5-bisphosphate; Prostaglandins; Protein

Summary:
Methylergometrine is a semisynthetic ergot alkaloid and a derivative of ergonovine. It is also known as methylergonovine. Methylergometrine acts directly on the smooth muscle of the uterus and increases the tone, rate, and amplitude of rhythmic contractions through binding and the resultant antagonism of the dopamine D1 receptor. Thus, it induces a rapid and sustained tetanic uterotonic effect which shortens the third stage of labor and reduces blood loss. It is used for the prevention and control of postpartum and post-abortion hemorrhage. In general, the effects of all the ergot alkaloids appear to results from their actions as partial agonists or antagonists at adrenergic, dopaminergic, and tryptaminergic receptors. The spectrum of effects depends on the agent, dosage, species, tissue, and experimental or physiological conditions. All of the alkaloids of ergot significantly increase the motor activity of the uterus. After small doses contractions are increased in force or frequency, or both, but are followed by a normal degree of relaxation. As the dose is increased, contractions become more forceful and prolonged, resting tonus is markedly increased, and sustained contracture can result.

References:
PMID 29126136, PMID 29763164, PMID 29630290, PMID 11118617, PMID 10760467, PMID 9628581, PMID 6385987, PMID 7925473, PMID 12508121, PMID 3417683, PMID 3357795, PMID 2789520, PMID 10198165, PMID 8575746, PMID 9160829, PMID 2336401, PMID 19054851

Pathway: Methylergometrine Mechanism of Action Action Pathway (SMP0126513, PW128112)